abcb5 (ZFIN:ZDB-GENE-030131-6414)
Organism: Danio rerio
Type: Gene Ontology causal activity model

Annotated activities:
- abcb5 acts causally upstream of or within detoxification of mercury ion [PMID 27939723]